iECs_1301: penicillin breakdown
Organism: Escherichia coli O157:H7 str. Sakai
2 reactions and 4 genes.

reaction | equation | compartment | EC | gene rule | PMID
Penicillin transport via outer membrane porin | Penicillin G [extracellular space] ⇌ Penicillin G [periplasm] | several | - | ECs0268 or ECs1012 or ompN or ECs3104 | -
6 aminopenicillanic acid transport via outer membrane porin | 6 Aminopenicillanic acid [extracellular space] ⇌ 6 Aminopenicillanic acid [periplasm] | several | - | ECs0268 or ECs1012 or ompN or ECs3104 | -

Genes: ECs0268, ECs1012, ompN, ECs3104